Organism: Homo sapiens
Source: OmniPath curated transcription factor targets

Targets, with the resources that list them (3):
- EPHA3 (EPH receptor A3): CollecTRI, TRRUST; PMID 20676368
- LEF1 (lymphoid enhancer binding factor 1): CollecTRI, TRRUST; PMID 20676368
- RND3 (Rho family GTPase 3): CollecTRI, TRRUST; PMID 23546594

Transcription factor: TLE5 (TLE family member 5, transcriptional modulator)
